Ligand: VSTM4
Organism: Homo sapiens
Protein name: V-set and transmembrane domain-containing protein 4

Receptors in cell-cell communication lists:
1. MOG (Myelin-oligodendrocyte glycoprotein): listed by NicheNet v2